Automatic matches of the figure's words to Homo sapiens gene names (unchecked): TPK1, GBP2, GBP1

Caption: Two signaling pathways that respond to extracellular glucose in Saccharomyces cerevisiae. (A) The cAMP-PKA pathway. The membrane protein Gpr1 serves as a receptor for extracellular glucose and stimulates activation of Gpa2, which in turn stimulates adenylyl cyclase Cyr1. Ras responds to glucose-stimulated intracellular acidification and also stimulates Cyr1. Cellular levels of cAMP were determined by the competing activities of synthesis from ATP via Cyr1 and degradation to AMP by phosphodiesterases, Pde1, and Pde2. A high level of cAMP activates PKA by binding to the regulatory subunits Bcy1 which releases the catalytic subunits Tpk1, 2, 3. Additionally, Gpa2 can activate PKA by inhibiting Gpb1, 2, which inhibits PKA and promotes ubiquitin-dependent proteolysis of Ira2. The active PKA suppresses the stress response and stimulates growth. (B) The Snf3/Rgt2-Rgt1 pathway. High and low levels of extracellular glucose are sensed by the membrane-spanning proteins Rgt2 and Snf3, respectively. Glucose binds to the glucose receptors Snf3 and Rgt2 and stimulates the Yck kinases that phosphorylate Std1 and Mth1. The phosphorylated Std1 and Mth1 are then degraded by ubiquitin-dependent proteolysis. Without corepressors Std1 and Mth1, Rgt1 does not repress the expression of genes such as HXTs, etc.
Paper: Simulating Extracellular Glucose Signals Enhances Xylose Metabolism in Recombinant Saccharomyces cerevisiae. Meiling Wu, et al. Microorganisms. 2020 Jan;8(1):100. PMC7022881, F1
Pathway figure: Two signaling pathways that respond to extracellular glucose in Saccharomyces cerevisiae
